Target: ICA1L
Organism: Homo sapiens
Identifier: Q8NDH6
Protein name: Islet cell autoantigen 1-like protein

Regulation collected from pathway and interaction resources:
- AR (Androgen receptor) regulates transcription of ICA1L [HTRIdb; PMID 20610535]

Intercellular roles and location: intracellular